Calomide (cpd00166) in ModelSEED biochemistry

formula C72H100CoN18O17P, charge 0, mass 1579.0; SMILES CC1=C2[N+]3=C(C=C4[N+]5=C(C(C)=C6[N]7[C@@H]8[C@H](CC(N)=O)[C@]6(C)CCC(=O)NC[C@@H](C)OP(=O)([O-])O[C@H]6[C@@H](O)[C@H](O[C@@H]6CO)n6c[n+](c9cc(C)c(C)cc96)[Co-3]753([CH2][C@H]3O[C@@H](n5cnc6c(N)ncnc65)[C@H](O)[C@@H]3O)[N+]3=C1[C@@H](CCC(N)=O)[C@](C)(CC(N)=O)[C@]83C)[C@@H](CCC(N)=O)C4(C)C)[C@@H](CCC(N)=O)[C@]2(C)CC(N)=O; InChIKey ZIHHMGTYZOSFRC-DOBZORSKSA-L

Synonyms: (5'-Deoxy-5'-adenosyl)cobamide coenzyme; (5'-deoxy-5'-adenosyl)cobamide coenzyme; (5,6-Dimethylbenzimidazolyl)cobamide coenzyme; (5,6-dimethylbenzimidazolyl)cobamide coenzyme; 5'-Deoxy-5'-adenosyl vitamin B12; 5'-Deoxy-5'-adenosyl-5,6-dimethylbenzimidazolylcobamide; 5'-Deoxy-5'-adenosylcobalamin; 5'-deoxy-5'-adenosylcobalamin

KEGG C00194; MetaCyc ADENOSYLCOBALAMIN; BiGG adocbl

Formed in:
- ATP + H+ + Cbl => Calomide + Triphosphate (rxn01084, EC 2.5.1.17)
- alpha-Ribazole + Adenosylcobinamide-GDP <=> 2 H+ + GMP + Calomide (rxn03538, EC 2.7.8.26)
- H2O [inside] + ATP [inside] + Calomide [outside] => ADP [inside] + Phosphate [inside] + H+ [inside] + Calomide [inside] (rxn08070, EC 3.6.3.33)
- H+ [outside] + Calomide [third compartment] <=> H+ [inside] + Calomide [outside] (rxn08071)
- H2O + ATP + Cbl => Phosphate + PPi + Calomide (rxn10091, EC 2.5.1.17)
- H2O + adenosylcobalamin 5'-phosphate <=> Phosphate + Calomide (rxn25133, EC 3.1.3.73)
- 2 H2O + 2 ATP + 2 Vitamin B12r + Reduced-Flavoproteins <=> 2 Phosphate + 2 PPi + 3 H+ + 2 Calomide + Oxidized-Flavoproteins (rxn45407, EC 2.5.1.M19)
- 2 ATP + 2 Vitamin B12r + Reduced-Flavoproteins <=> H+ + 2 Calomide + 2 Triphosphate + Oxidized-Flavoproteins (rxn47003)
- B12-Corrinoid-Adenosyltranferase <=> Calomide + RH (rxn48497)
Consumed in:
- H2O + Calomide <=> H+ + alpha-Ribazole + Adenosyl cobinamide phosphate (rxn58929)